AMBP-F2 complex
Homo sapiens, CORUM

Alpha-microglobulin (AMBP) does not prevent the activation of prothrombin into thrombin. The molar ratio of the prothrombin (F2) and alpha-microglobulin (AMBP) sequences is 1:2. However, a smaller fraction of the AMBP-F2 complex was found with a 1:1 composition.

Cell line: plasma
Purification: affinity chromatography technology; molecular sieving
Reference: PMID 9183005

Subunits (2):
- AMBP (alpha-1-microglobulin/bikunin precursor): Protein AMBP; 2 copies
- F2 (coagulation factor II, thrombin): Prothrombin; 1 copies
